Relations of Homo sapiens LINC00574 in Comparative Toxicogenomics Database, through Pathway Commons

LINC00574 is affected by N,N-diethyl-m-toluamide [PMID 28991164]; O-methyleugenol [PMID 32234424]; Resveratrol [PMID 23557933]; aflatoxin B1 [PMID 27153756, 30157460]; benzo[a]pyrene [PMID 27901495, 32234424]; fipronil [PMID 28991164]; valproic acid [PMID 29154799].